Organism: Homo sapiens
Assembly: Heteropentamer

Components:
1. CHRNA10 processed chain (Neuronal acetylcholine receptor subunit alpha-10, UniProt Q9GZZ6-PRO_0000000376)
2. CHRNA9 processed chain (Neuronal acetylcholine receptor subunit alpha-9, UniProt Q9UGM1-PRO_0000000371)

Ligands: acetylcholine (CHEBI:15355)
Rhea reactions: RHEA:29463, RHEA:29671, RHEA:34963, RHEA:29827
ChEMBL targets: CHEMBL2109238
Evidence: biological system reconstruction evidence based on inference from background scientific knowledge used in manual assertion (ECO:0005547)
References: PMID 19126755, PMID 10353988, PMID 19481063, PMID 25460185, PMID 11752216

Complex: Neuronal nicotinic acetylcholine receptor complex, alpha9-alpha10
Complex Portal accession: CPX-2171
Also called: neuronal nicotinic acetylcholine-gated receptor-channel complex; neuronal nicotinic acetylcholine-gated ion channel complex; neuronal nicotinic cholinergic receptor complex, alpha9-alpha10; neuronal acetylcholine receptor; alpha9-alpha10; ionotropic acetylcholine receptor complex; neuronal nicotinic acetylcholine-gated receptor complex; neuronal nicotinic acetylcholine-gated cation channel complex

A ligand-gated ion channel receptor complex that is sensitive to endogenous achetylcholine and exogenous antagonists such as alpha-bungarotoxin. Unlike classic nicotinic acetylcholine receptors, nicotine blocks acetylcholine-evoked currents in alpha9-alpha10 receptors giving these receptors a pharmacological profile unknown for any other nicotinic or muscarinic cholinergic receptor subtype. Ligand binding causes a conformational change of the receptor resulting in the formation of a pore that is permeable to Na+ and/or Ca2+ (inward) and K+ (outward) thereby depolarising the neuron. Upregulated by pro-inflammatory cytokines, for example TNF-alpha. Mediates fast, short-lived synaptic transmission of neurotransmitters and is more active than the alpha9 homopentamer (CPX-226). Mainly found in peripheral nervous system and non-neuronal cells, especially in the auditory system (mechanosensory hair, inner-ear tissue, the cochlea) but also in tonsils, immortalized B-cells, cultured T-cells and PBMCs, keratinocytes and in the pituitary gland. In the auditory system the subunits assemble to form the receptor that mediates synaptic transmission between efferent olivocochlear cholinergic fibers which descend from the brainstem and hair cells of the cochlea.

Properties: Pentamer with probable stoichiometry of 2:3 or 3:2. The alpha subunit always supplies the ‘plus’-side of the ligand binding interface and determines ligand affinity whilst any subunit can supply the ‘minus’-binding side which determines ligand selectivity. At least two ligand binding sides are present. Each subunit has four transmembrane domains and the transmembrane domains 2 line the channel influencing channel conductance and ion selectivity. Signal sequences guide cotranslational assembly in the ER membrane. Palmitoylation of cysteine residues during assembly influence cell-specific expression on the plasma membrane. N-linked, NH2-terminal glycosylation is required for insertion into the plasma membrane. Phosphorylation of the cytoplasmic loop regulates assembly, expression and function. MW ~290 kD for pentamer.

Gene Ontology: membrane depolarization (GO:0051899); nicotinic acetylcholine-gated receptor-channel complex (GO:0005892); acetylcholine-gated cation channel activity (GO:0022848); acetylcholine binding (GO:0042166); response to auditory stimulus (GO:0010996)